Category: HL-60
Organism: Homo sapiens
Source: UniProt tissue, tissue

Members (3):
- C1RL, NLRX1, TNFRSF10B